lingo2a (ZFIN:ZDB-GENE-080327-19)
GO-CAM causal activity model. Organism: Danio rerio.

Annotated activities:
- ZDB-GENE-080327-19 acts causally upstream of or within olfactory nerve formation [mutant phenotype: PMID 24427155]
- ZDB-GENE-080327-19 acts causally upstream of or within olfactory placode morphogenesis [mutant phenotype: PMID 24427155]